SOL4, 6-phosphogluconolactonase SOL4 (Saccharomyces cerevisiae S288c)
============================================================

Lipid-related gene in the LIPID MAPS Proteome Database (LMP006957). Gene ID 853163. UniProt P53315.

Synonyms: -
Alternate names: 6-phosphogluconolactonase SOL4
EC Number: 3.1.1.31
Catalytic Activity: 6-phospho-D-glucono-1,5-lactone + H(2)O = 6- phospho-D-gluconate.
Function: Hydrolysis of 6-phosphogluconolactone to 6- phosphogluconate. {ECO:0000269 PubMed:15454531}.
Pathway: Carbohydrate degradation; pentose phosphate pathway; D- ribulose 5-phosphate from D-glucose 6-phosphate (oxidative stage): step 2/3.
Similarity: Belongs to the glucosamine/galactosamine-6-phosphate isomerase family. 6-phosphogluconolactonase subfamily. {ECO:0000305}.
Subcellular Location: Cytoplasm. Nucleus.
KEGG pathways: Carbon metabolism; Pentose phosphate pathway
BioCyc pathways: pentose phosphate pathway (oxidative branch)
GO function: 6-phosphogluconolactonase activity (IDA)
GO process: pentose-phosphate shunt, oxidative branch (IC)
GO component: cytosol (IDA); nucleus (IEA)
Domains: 6-phosphogluconolactonase, DevB-type; Glucosamine/galactosamine-6-phosphate isomerase